A KEGG reference pathway (all organisms)

Interactions and regulation:
- KRAS activates PKA.
- PKA indirectly inhibits ULK2 and ATG13 by phosphorylation.
- ATG13 activates ATG9, ULK2 and the complex of ATG17 + ATG31 + ATG29.
- ULK2 activates ATG9 and ATG2 by phosphorylation.
- ULK2 activates ATG14.
- ATG2 activates ATG9 and WIPI1_2.
- ATG9 binds ATG23, ATG27 and ATG11.
- ATG9 activates WIPI1_2.
- ATG23 binds ATG27.
- ATG14 binds ATG38 and BECN.
- BECN binds PIK3C3.
- PIK3C3 activates 1-Phosphatidyl-D-myo-inositol by phosphorylation.
- ATG38 binds BECN and PIK3C3.
- The complex of ATG17 + ATG31 + ATG29 activates ATG9.
- RAPTOR binds MTOR.
- MLST8 binds MTOR.
- The complex of ULK2 + SNF1 + SAK1 + ELM1 + TOS3 activates SNF1 by phosphorylation.
- SNF1 indirectly activates ULK2.
- ACTR2 group (ACTR2, ACTR3, ARPC5, ARPC4, ARPC3, ARPC1A_B, ARPC2) activates ATG11.
- SPT inhibits the complex of RAPTOR + MTOR + MLST8.
- The complex of RAPTOR + MTOR + MLST8 activates SCH9 by phosphorylation.
- The complex of RAPTOR + MTOR + MLST8 inhibits ATG13 by phosphorylation.
- SCH9 inhibits MAPK7 and RIM15.
- MAPK7 inhibits PKA by phosphorylation.
- RIM15 activates MSN2_4.
- RIM15 inhibits UME6 by phosphorylation.
- UME6 represses expression of GABARAP.
- The complex of EIF2AK4 + EIF2S1 + RAPTOR + MTOR + MLST8 inhibits EIF2AK4 by phosphorylation.
- EIF2AK4 phosphorylates EIF2S1.
- EIF2S1 activates GCN4.
- The complex of IGBP1 + RAPTOR + MTOR + MLST8 + PPP2C activates IGBP1 by phosphorylation.
- IGBP1 activates PPP2C.
- PPP2C indirectly inhibits ULK2 by dephosphorylation.
- TIPRL inhibits IGBP1.
- The complex of ULK2 + PHO85 + PCL5 inhibits GCN4 by phosphorylation.
- IPMK indirectly inhibits 1-Phosphatidyl-1D-myo-inositol 3-phosphate.
- 1-Phosphatidyl-1D-myo-inositol 3-phosphate activates WIPI1_2.
- PIK3R4 activates PIK3C3.
- MTMR6_7_8 activates 1-Phosphatidyl-1D-myo-inositol 3-phosphate by dephosphorylation.
- IP6K indirectly inhibits 1-Phosphatidyl-1D-myo-inositol 3-phosphate.
- ATG7 activates ATG12 and GABARAP.
- ATG10/ATG10L activates ATG12.
- ATG5 binds ATG12.
- ATG16/ATG16L1 binds the complex of ATG5 + ATG12.
- The complex of ATG12 + ATG5 + ATG16/ATG16L1 indirectly activates GABARAP.
- The complex of ATG12 + ATG5 + ATG16/ATG16L1 activates ATG3.
- ATG3 activates GABARAP.
- ATG4 activates GABARAP.
- ATG4 inhibits the complex of Phosphatidylethanolamine + GABARAP.

Orthologs on the map:
- serine palmitoyltransferase (SPT, spt, K00654) [EC 2.3.1.50]: human SPTLC1, SPTLC3, SPTLC2; budding yeast LCB2, LCB1
- phosphatidylinositol 3-kinase (PIK3C3, VPS34, K00914) [EC 2.7.1.137]: human PIK3C3; budding yeast VPS34
- inositol-polyphosphate multikinase (IPMK, IPK2, K00915) [EC 2.7.1.140, 2.7.1.151]: human IPMK; budding yeast ARG82
- cerevisin (PRB1, K01336) [EC 3.4.21.48, 3.4.21.-]: budding yeast PRB1, YSP3
- saccharopepsin (PEP4, K01381) [EC 3.4.23.25]: budding yeast PEP4
- translation initiation factor 2 subunit 1 (EIF2S1, K03237): human EIF2S1; budding yeast SUI2
- protein kinase A (PKA, K04345) [EC 2.7.11.11]: human PRKACA, PRKACB, PRKACG, PRKX; budding yeast TPK1, TPK3, TPK2
- serine/threonine-protein phosphatase 2A catalytic subunit (PPP2C, K04382) [EC 3.1.3.16]: human PPP2CA, PPP2CB; budding yeast PPH21, PPH22
- mitogen-activated protein kinase 7 (MAPK7, K04464) [EC 2.7.11.24]: human MAPK7; budding yeast SLT2
- actin related protein 2/3 complex, subunit 5 (ARPC5, K05754): human ARPC5, ARPC5L; budding yeast ARC15
- actin related protein 2/3 complex, subunit 4 (ARPC4, K05755): human ARPC4; budding yeast ARC19
- actin related protein 2/3 complex, subunit 3 (ARPC3, K05756): human ARPC3; budding yeast ARC18
- actin related protein 2/3 complex, subunit 1A/1B (ARPC1A_B, K05757): human ARPC1B, ARPC1A; budding yeast ARC40
- actin related protein 2/3 complex, subunit 2 (ARPC2, K05758): human ARPC2; budding yeast ARC35
- vesicle-fusing ATPase (NSF, SEC18, K06027) [EC 3.6.4.6]: human NSF; budding yeast SEC18
- negative regulator of the PHO system (PHO85, K06655) [EC 2.7.11.22]: budding yeast PHO85
- MFS transporter, UMF1 family (UMF1, K06902): budding yeast ATG22
- serine/threonine-protein kinase mTOR (MTOR, FRAP, K07203) [EC 2.7.11.1]: human MTOR; budding yeast TOR1, TOR2
- regulatory associated protein of mTOR (RAPTOR, K07204): human RPTOR; budding yeast KOG1
- inositol-hexakisphosphate 5-kinase (IP6K, IHPK, K07756) [EC 2.7.4.21]: human IP6K3, IP6K2, IP6K1; budding yeast KCS1
- GTPase KRas (KRAS, KRAS2, K07827): human KRAS; budding yeast RAS2, RAS1
- Ras-related protein Rab-7A (RAB7A, YPT7, K07897) [EC 3.6.5.2]: human RAB7A; budding yeast YPT7
- target of rapamycin complex subunit LST8 (MLST8, GBL, K08266): human MLST8; budding yeast LST8
- serine/threonine-protein kinase ULK2 (ULK2, ATG1, K08269) [EC 2.7.11.1]: human ULK3, ULK1, ULK2; budding yeast ATG1
- autophagy-related protein 17 (ATG17, K08329): budding yeast ATG17
- autophagy-related protein 11 (ATG11, K08330): budding yeast ATG11
- autophagy-related protein 13 (ATG13, K08331): human ATG13; budding yeast ATG13
- phosphoinositide-3-kinase, regulatory subunit 4 (PIK3R4, VPS15, K08333) [EC 2.7.11.1]: human PIK3R4; budding yeast VPS15
- beclin (BECN, VPS30, K08334): human BECN2, BECN1; budding yeast VPS30
- autophagy-related protein 14 (ATG14, K08335): budding yeast ATG14
- ubiquitin-like protein ATG12 (ATG12, K08336): human ATG12; budding yeast ATG12
- ubiquitin-like modifier-activating enzyme ATG7 (ATG7, K08337): human ATG7; budding yeast ATG7
- ubiquitin-like-conjugating enzyme ATG10 (ATG10, K08338): budding yeast ATG10
- autophagy-related protein 5 (ATG5, K08339): human ATG5; budding yeast ATG5
- autophagy-related protein 16 (ATG16, K08340): budding yeast ATG16
- GABA(A) receptor-associated protein (GABARAP, ATG8, K08341): human GABARAP, GABARAPL2, GABARAPL1; budding yeast ATG8
- cysteine protease ATG4 (ATG4, K08342) [EC 3.4.22.-]: human ATG4A, ATG4B, ATG4C, ATG4D; budding yeast ATG4
- ubiquitin-like-conjugating enzyme ATG3 (ATG3, K08343): human ATG3; budding yeast ATG3
- vesicle transport through interaction with t-SNAREs 1 (VTI1, K08493): human VTI1B, VTI1A; budding yeast VTI1
- regulator of vacuolar morphogenesis (VAM7, K08502): budding yeast VAM7
- synaptobrevin homolog YKT6 (YKT6, K08516): human YKT6; budding yeast YKT6
- transcriptional regulatory protein UME6 (UME6, K09243): budding yeast UME6
- general control protein GCN4 (GCN4, K09464): budding yeast GCN4
- zinc finger protein MSN2/4 (MSN2_4, K09468): budding yeast MSN4, MSN2
- vacuolar protein sorting-associated protein 45 (VPS45, K12479): human VPS45; budding yeast VPS45
- carbon catabolite-derepressing protein kinase (SNF1, K12761) [EC 2.7.11.1]: budding yeast SNF1
- serine/threonine-protein kinase RIM15 (RIM15, K12767) [EC 2.7.11.36]: budding yeast RIM15
- solute carrier family 36 (proton-coupled amino acid transporter) (SLC36A, PAT, K14209): human SLC36A4, SLC36A2, SLC36A1, SLC36A3; budding yeast AVT3, AVT4
- alpha-soluble NSF attachment protein (NAPA, SNAPA, K15296): human NAPA; budding yeast SEC17
- eukaryotic translation initiation factor 2-alpha kinase 4 (EIF2AK4, GCN2, K16196) [EC 2.7.11.1]: human EIF2AK4; budding yeast GCN2
- serine/threonine-protein kinase ELM1 (ELM1, K16314) [EC 2.7.11.1]: budding yeast ELM1
- actin-related protein 2 (ACTR2, ARP2, K17260): human ACTR2; budding yeast ARP2
- immunoglobulin-binding protein 1 (IGBP1, TAP42, K17606): human IGBP1; budding yeast TAP42
- type 2A phosphatase activator TIP41 (TIPRL, TIP41, K17607): human TIPRL; budding yeast TIP41
- ubiquitin-like-conjugating enzyme ATG10 (ATG10L, ATG10, K17888): human ATG10
- autophagy-related protein 16-1 (ATG16L1, K17890): human ATG16L1
- lipase ATG15 (ATG15, AUT5, K17900) [EC 3.1.1.3]: budding yeast ATG15
- autophagy-related protein 2 (ATG2, K17906): human ATG2A, ATG2B; budding yeast ATG2
- autophagy-related protein 9 (ATG9, K17907): human ATG9B, ATG9A; budding yeast ATG9
- autophagy-related protein 18 (WIPI1_2, ATG18, K17908): human WIPI2, WIPI1; budding yeast ATG18, ATG21
- autophagy-related protein 23 (ATG23, K17909): budding yeast ATG23
- myotubularin-related protein 6/7/8 (MTMR6_7_8, K18083) [EC 3.1.3.64, 3.1.3.95]: human MTMR8, MTMR6, MTMR7; budding yeast YMR1
- actin-related protein 3 (ACTR3, ARP3, K18584): human ACTR3, ACTR3B, ACTR3C; budding yeast ARP3
- serine/threonine protein kinase SCH9 (SCH9, K19800) [EC 2.7.11.1]: budding yeast SCH9
- vacuolar protein sorting-associated protein 3 (VPS3, TGFBRAP1, K20177): human TGFBRAP1; budding yeast VPS3
- vacuolar protein sorting-associated protein 8 (VPS8, K20178): human VPS8; budding yeast VPS8
- vacuolar protein sorting-associated protein 11 (VPS11, PEP5, K20179): human VPS11; budding yeast PEP5
- vacuolar protein sorting-associated protein 16 (VPS16, K20180): human VPS16; budding yeast VPS16
- vacuolar protein sorting-associated protein 18 (VPS18, PEP3, K20181): human VPS18; budding yeast PEP3
- vacuolar protein sorting-associated protein 33A (VPS33A, K20182): human VPS33A; budding yeast VPS33
- Vam6/Vps39-like protein vacuolar protein sorting-associated protein 39 (VPS39, VAM6, K20183): human VPS39; budding yeast VAM6
- vacuolar protein sorting-associated protein 41 (VPS41, K20184): human VPS41; budding yeast VPS41
- vacuolar fusion protein MON1 (MON1, K20195): human MON1B, MON1A; budding yeast MON1
- autophagy-related protein 27 (ATG27, K21141): budding yeast ATG27
- autophagy-related protein 29 (ATG29, K21143): budding yeast ATG29
- autophagy-related protein 31 (ATG31, K21144): budding yeast ATG31
- autophagy-related protein 38 (ATG38, K21145): budding yeast ATG38
- syntaxin VAM3 (VAM3, K21155): budding yeast VAM3
- vacuolar fusion protein CCZ1, fungi type (CCZ1, K21156): budding yeast CCZ1
- SNF1-activating kinase 1 (SAK1, K21157) [EC 2.7.11.1]: budding yeast SAK1
- serine/threonine-protein kinase TOS3 (TOS3, K21158) [EC 2.7.11.1]: budding yeast TOS3
- PHO85 cyclin-5 (PCL5, pas1, K21197): budding yeast PCL5

Compounds:
- Phosphatidylethanolamine (C00350)
- 1-Phosphatidyl-D-myo-inositol (C01194)
- 1-Phosphatidyl-1D-myo-inositol 3-phosphate (C04549)

Name of this pathway: Autophagy - yeast
KEGG reference pathway map04138
Class: Cellular Processes > Transport and catabolism

Autophagy is a non-selective and bulk intracellular degradation system of eukaryotic cells and is highly conserved from yeast to human. In this process, the double-membrane vesicle, known as autophagosome, is formed and sequesters organelles or portions of cytosol. The autophagosome is subsequently fused with the vacuole for breakdown by resident hydrolases, and the resulting metabolites are delivered for reuse. In yeast, nutrient withdrawal is the primary stimulus that induces autophagy. Autophagy plays a central role in normal development and cell homeostasis of yeast.

Related pathways:
- mTOR signaling pathway (map04150)

Cross-references:
- GO: 0006914

References:
- Klionsky DJ and Emr SD. Autophagy as a regulated pathway of cellular degradation. Science 290:1717-21 (2000) doi:10.1126/science.290.5497.1717
- Thompson AR and Vierstra RD. Autophagic recycling: lessons from yeast help define the process in plants. Curr Opin Plant Biol 8:165-73 (2005) doi:10.1016/j.pbi.2005.01.013
- Lum JJ et al. Autophagy in metazoans: cell survival in the land of plenty. Nat Rev Mol Cell Biol 6:439-48 (2005) doi:10.1038/nrm1660
- Reggiori F and Klionsky DJ. Autophagosomes: biogenesis from scratch? Curr Opin Cell Biol 17:415-22 (2005) doi:10.1016/j.ceb.2005.06.007
- Levine B and Yuan J. Autophagy in cell death: an innocent convict? J Clin Invest 115:2679-88 (2005) doi:10.1172/JCI26390
- Nakatogawa H et al. Dynamics and diversity in autophagy mechanisms: lessons from yeast. Nat Rev Mol Cell Biol 10:458-67 (2009) doi:10.1038/nrm2708
- He C and Klionsky DJ. Regulation mechanisms and signaling pathways of autophagy. Annu Rev Genet 43:67-93 (2009) doi:10.1146/annurev-genet-102808-114910
- Yang Z and Klionsky DJ. An overview of the molecular mechanism of autophagy. Curr Top Microbiol Immunol 335:1-32 (2009) doi:10.1007/978-3-642-00302-8_1
- Chen Y and Klionsky DJ. The regulation of autophagy - unanswered questions. J Cell Sci 124:161-70 (2011) doi:10.1242/jcs.064576
- Mizushima N et al. The role of Atg proteins in autophagosome formation. Annu Rev Cell Dev Biol 27:107-32 (2011) doi:10.1146/annurev-cellbio-092910-154005
- Reggiori F and Klionsky DJ. Autophagic processes in yeast: mechanism, machinery and regulation. Genetics 194:341-61 (2013) doi:10.1534/genetics.112.149013
- Jin M and Klionsky DJ. Regulation of autophagy: modulation of the size and number of autophagosomes. FEBS Lett 588:2457-63 (2014) doi:10.1016/j.febslet.2014.06.015
- Noda NN and Fujioka Y. Atg1 family kinases in autophagy initiation. Cell Mol Life Sci 72:3083-96 (2015) doi:10.1007/s00018-015-1917-z
- PubMed ids linked to this entry: 11099404, 15752997, 15928708, 15978794, 16200202, 19491929, 19653858, 19802558, 21187343, 21801009, 23733851, 24928445, 25948417
